MNXR119490: didemethylasterriquinone D prenyltransferase

Reaction: asterriquinone C1 + diphosphate = didemethylasterriquinone D + dimethylallyl diphosphate
Mass and charge balanced.
EC numbers: 2.5.1

The same reaction in each source database:
- MetaCyc RXN-15609 (didemethylasterriquinone D prenyltransferase): didemethylasterriquinone D + prenyl diphosphate => asterriquinone C1 + diphosphate
- Rhea 72979: didemethylasterriquinone D + dimethylallyl diphosphate = asterriquinone C1 + diphosphate
- ModelSEED rxn47014 (didemethylasterriquinone D prenyltransferase): DMAPP + 3,6-dihydroxy-2,5-diindol-3'-yl-1,4-benzoquinone = PPi + H+ + asterriquinone C1
